Workflow of this study
Beyond CSF
and Neuroimaging Assessment: Evaluating
Plasma miR-145-5p as a Potential Biomarker for Mild Cognitive Impairment
and Alzheimer’s Disease. Qingfeng Wen, et al. ACS Chem Neurosci. 2024 Mar 06;15(5). PMC10921410, F1

Workflow of this study. The miRNA sequencing data from plasma and serum samples of 112 participants including 28 Alzheimer’s disease (AD), 63 mild cognitive impairment (MCI), and 21 controls were used to identify cerebrospinal fluid (CSF) biomarkers associated miRNAs, and all associations were independent by potential confounders and cross-validated. The gene targets of these miRNAs were retrieved, and expression of both miRNAs and genes was confirmed in the human brain using brain tissue. Moreover, these miRNAs were considered relevant to AD based on the literature. The potential functions of these miRNAs were analyzed using over-representation analysis including the Kyoto Encyclopedia of Genes and Genomes (KEGG), Gene Ontology (GO), and Reactome. Pathways or biological processes present in the results of the KEGG, Reactome, and GO terms were considered the key pathways; using miRNAs and gene targets involved in the key biological process, we constructed a network. The potential of these miRNAs as biomarkers was explored using receiver operating characteristic (ROC) analysis, cross-validation, and randomness test. Both internal and external validation datasets were used

Automatic matches of the figure's words to Homo sapiens gene names (unchecked): MCIDAS, CSF2, LAMC2, APOE, NBPF1, DEPP1, GOPC
